Ncor1 (nuclear receptor co-repressor 1)
Mus musculus, TRRUST v2

Content: regulatory links found by sentence-based text mining and checked by hand

Repressed targets (4):
- Hes1 (hes family bHLH transcription factor 1): PMID 11884528
- Mybl2 (Myb proto-oncogene like 2): PMID 11997503
- Tshb (thyroid stimulating hormone, beta subunit): PMID 16216492
- Nfkbia (nuclear factor of kappa light polypeptide gene enhancer in B cells inhibitor, alpha): PMID 15811852

Targets, direction not stated (1):
- Hdac3 (histone deacetylase 3): PMID 19037247
